Isopentenyl diphosphate biosynthesis via DXP pathway in Enterobacter sp. (strain 638)

Class: Isoprenoid biosynthesis

Sub-pathway: isopentenyl diphosphate from 1-deoxy-D-xylulose 5-phosphate
Step 2 of 6: 2-C-methyl-D-erythritol 4-phosphate cytidylyltransferase, gene ispD (Ent638_3218), UniProt A4WDV2, EC 2.7.7.60
  2-C-methyl-D-erythritol 4-phosphate + CTP + H(+) = 4-CDP-2-C-methyl-D-erythritol + diphosphate [RHEA:13429]
  Function: Catalyzes the formation of 4-diphosphocytidyl-2-C-methyl-D-erythritol from CTP and 2-C-methyl-D-erythritol 4-phosphate (MEP).
  Evidence for the pathway: by sequence model
Step 3 of 6: 4-diphosphocytidyl-2-C-methyl-D-erythritol kinase, gene ispE (Ent638_2340), UniProt A4WBC9, EC 2.7.1.148
  4-CDP-2-C-methyl-D-erythritol + ATP = 4-CDP-2-C-methyl-D-erythritol 2-phosphate + ADP + H(+) [RHEA:18437]
  Function: Catalyzes the phosphorylation of the position 2 hydroxy group of 4-diphosphocytidyl-2C-methyl-D-erythritol.
  Evidence for the pathway: by sequence model
Step 4 of 6: 2-C-methyl-D-erythritol 2,4-cyclodiphosphate synthase, gene ispF (Ent638_3217), UniProt A4WDV1, EC 4.6.1.12
  4-CDP-2-C-methyl-D-erythritol 2-phosphate = 2-C-methyl-D-erythritol 2,4-cyclic diphosphate + CMP [RHEA:23864]
  Cofactors: a divalent metal cation
  Evidence for the pathway: by sequence model
Step 5 of 6: 4-hydroxy-3-methylbut-2-en-1-yl diphosphate synthase (flavodoxin), gene ispG (Ent638_3009), UniProt A4WD93, EC 1.17.7.3
  (2E)-4-hydroxy-3-methylbut-2-enyl diphosphate + oxidized [flavodoxin] + H2O + 2 H(+) = 2-C-methyl-D-erythritol 2,4-cyclic diphosphate + reduced [flavodoxin] [RHEA:43604]
  Cofactors: [4Fe-4S] cluster
  Evidence for the pathway: by sequence model
Step 6 of 6: 4-hydroxy-3-methylbut-2-enyl diphosphate reductase, gene ispH (Ent638_0587), UniProt A4W6E4, EC 1.17.7.4
  isopentenyl diphosphate + 2 oxidized [2Fe-2S]-[ferredoxin] + H2O = (2E)-4-hydroxy-3-methylbut-2-enyl diphosphate + 2 reduced [2Fe-2S]-[ferredoxin] + 2 H(+) [RHEA:24488]
  dimethylallyl diphosphate + 2 oxidized [2Fe-2S]-[ferredoxin] + H2O = (2E)-4-hydroxy-3-methylbut-2-enyl diphosphate + 2 reduced [2Fe-2S]-[ferredoxin] + 2 H(+) [RHEA:24825]
  Cofactors: [4Fe-4S] cluster
  Function: Catalyzes the conversion of 1-hydroxy-2-methyl-2-(E)-butenyl 4-diphosphate (HMBPP) into a mixture of isopentenyl diphosphate (IPP) and dimethylallyl diphosphate (DMAPP). Acts in the terminal step of the DOXP/MEP pathway for isoprenoid precursor biosynthesis.
  Evidence for the pathway: by sequence model
